# alginate O-acetyltransferase complex protein AlgI
KEGG ortholog K19294
Symbol: algI

[Pathways]
Exopolysaccharide biosynthesis (map00543)

[Genes in model organisms]
Pseudomonas aeruginosa PAO1: algI

[Cross-references]
COG: COG1696

[References]
Franklin MJ and Ohman DE. Identification of algI and algJ in the Pseudomonas aeruginosa alginate biosynthetic gene cluster which are required for alginate O acetylation. J Bacteriol 178:2186-95 (1996) PMID:8636017
